(25R)-4beta,26-dihydroxycholesterol (cpd41491) in ModelSEED biochemistry

formula C27H46O3, charge 0; SMILES C[C@@H](CO)CCC[C@@H](C)[C@H]1CC[C@H]2[C@@H]3CC=C4[C@@H](O)[C@@H](O)CC[C@]4(C)[C@H]3CC[C@]12C; InChIKey IDLRVFXWSUWMHI-KUYJPBLDSA-N

Synonyms: (25R)-cholest-5-ene-3beta,4beta,26-triol; (3beta,4beta,25R)-cholest-5-ene-3,4,26-triol

ChEBI 86113

Formed in:
- O2 + 2 H+ + 2 Reduced adrenodoxin + 4beta-hydroxycholesterol <=> H2O + 2 Oxidized adrenodoxin + (25R)-4beta,26-dihydroxycholesterol (rxn52282)
Consumed in:
- O2 + 2 H+ + 2 Reduced adrenodoxin + (25R)-4beta,26-dihydroxycholesterol <=> 2 H2O + 2 Oxidized adrenodoxin + (25R)-3beta,4beta-dihydroxycholest-5-en-26-al (rxn52283)